Pathway figure: MicroRNA-338-5p modulates pulmonary hypertension-like injuries caused by SO2, NO2 and PM2.5 co-exposure through targeting the HIF-1A/Fhl-1 pathway †Electronic supplementary information (ESI) available. See DOI: 10.1039/c6tx00257a
Paper: MicroRNA-338-5p modulates pulmonary hypertension-like injuries caused by SO2, NO2 and PM2.5 co-exposure through targeting the HIF-1α/Fhl-1 pathway †Electronic supplementary information (ESI) available. See DOI: 10.1039/c6tx00257a . Xiaotong Ji, et al. Toxicol Res (Camb). 2016 Nov 1;5(6):1548-1560. PMC6062392, F8
Candidate Homo sapiens genes, from OCR of the figure and alias matching: FEV, NOS3, FHL1, HIF1A, EDN1

Caption: . The mechanism of PH-like injuries after co-exposure to SO2, NO2 and PM2.5. Air pollutants could down-regulate the expression of miR-338-5p and abnormal expression of miR-338-5p led to a change in the biological response of PH by targeting the HIF-1α/Fhl-1 pathway.
